Phosphoribosylformylglycinamidine cyclo-ligase (gene PURM, UniProt C4ZH75, HMDBP13475); also called AIR synthase, AIRS, Phosphoribosyl-aminoimidazole synthetase

Organism: Agathobacter rectalis ATCC 33656
EC: 6.3.3.1
Domains: AIRS (PF00586), AIRS_C (PF02769)

Associated metabolites:
Acetamidine

Pathways:
Biosynthesis of secondary metabolites (map01110); IMP biosynthesis via de novo pathway; Purine metabolism (map00230)

Gene Ontology:
Biological process: 'de novo' IMP biosynthetic process
Cellular component: cytoplasm
Molecular function: ATP binding; phosphoribosylformylglycinamidine cyclo-ligase activity

References:
PMID 19321416